F;Mis;N;O
Organism: Homo sapiens
Source: CancerGeneCensus, mutation type

Members (6):
ARHGAP35, ARID1B, GRIN2A, NCOR1, NCOR2, TBX3